SynGO synapse annotation of ACTN4
Organism: Homo sapiens
Type: Gene Ontology causal activity model
Rationale: Figure 2a,b: immunofluorescence imaging of cultured hippocampal neurons showed overexpressed α-actinin-4 (ACTN4) was highly enriched in dendritic spines at a ratio of 6.64 ± 0.50 compared to diffuse GFP with a ratio of 0.98 ± 0.01.. Experimental description: M&M: "Briefly, the hippocampi of embryonal day 17 Wistar rat fetuses of either sex were dissected and brains obtained." Wild-type mCherry-tagged α-actinin 4 (ACTN4) "Briefly, entry clones [clone-IDs: 100011237 (ACTN4) and 100069053 (SrGAP3)] from the human ORFeome collaboration library were transferred into mCherry-tagged mammalian expression destination vectors using standard LR Gateway cloning."
Gene products: ACTN4

Annotated activities:
1. activity of ACTN4 [cell-based assay, confocal microscopy, over expression analysis: PMID 30123108]
   occurs in: postsynaptic actin cytoskeleton (part of hippocampal formation) [PMID 30123108]